Possible Homo sapiens genes, matched automatically to the figure's text: PLA2G6, VPS29, VPS35

Caption: A simplified scheme highlighting processes in which PD-related proteins function in the endo-lysosomal pathway. Vesicles are recycled between the plasma membrane and the Golgi (and ER, not shown). LRRK-dependent phosphorylation of Endophilin A and Synaptojanin, and alpha-synuclein are important to facilitate in the endocytosis of vesicles. Recycling vesicles pass the retromer in conjunction with PLA2G6 to continue to the Golgi to recycle their cargo. A small number of vesicles will be transported to the lysosome to be degraded. In PD, the recycling of vesicles is disturbed by defective endocytosis or a dysfunctional retromer that is inhibited by alpha-synuclein. The effect of PD-related mutations on LRRK2-dependent phosphorylation remains unclear. The net effect is that the vesicles are not recycled to the Golgi, but are translocated to the lysosomes that expand and result in neurodegeneration.
Paper: The Importance of Drosophila melanogaster Research to UnCover Cellular Pathways Underlying Parkinson’s Disease. Melissa Vos, et al. Cells. 2021 Mar;10(3):579. PMC7998316, F3
Pathway figure: Simplified scheme highlighting processes in which PD-related proteins function in the endo-lysosomal pathway
